# (Galf)2 (GlcA)2 (*)2
KEGG glycan G12597

[Properties]
Composition: (Galf)2 (GlcA)2 (*)2

[References]
Ahrazem O et al. Structural elucidation of acidic fungal polysaccharides isolated from the cell-wall of genera Cylindrocladium and Calonectria. Carbohydr Res 303:67-72 (1997) PMID:9345753
